Dars: innate immunity interactions
Curated in InnateDB. Organism: Mus musculus.

Eed physically associates with Dars (physical association). coimmunoprecipitation, stem cell, embryo, PMID 24457600